Reaction catalysed:
- 10-hydroxydecanoate + NAD(+) = 10-oxodecanoate + NADH + H(+)
Rhea reactions: 10-hydroxydecanoate + NAD(+) = 10-oxodecanoate + NADH + H(+) (RHEA:20880)
Cofactors recorded on its proteins: Zn(2+) (3)

Swiss-Prot proteins (3 in 3 organisms):
- Homo sapiens (Human): ADH7 (P40394)
- Mus musculus (Mouse): Adh7 (Q64437)
- Rattus norvegicus (Rat): Adh7 (P41682)

This is EC 1.1.1.66, omega-hydroxydecanoate dehydrogenase.
Class: Oxidoreductases (EC 1.-.-.-) > Acting on the CH-OH group of donors (EC 1.1.-.-) > With NAD(+) or NADP(+) as acceptor (EC 1.1.1.-)
Comments:
- Also acts, more slowly, on 9-hydroxynonanoate and 11-hydroxyundecanoate.
